Relations of Homo sapiens OTOGL in Comparative Toxicogenomics Database, through Pathway Commons
This database curates links between chemicals and genes. Its gene-to-gene pairs are inferred by rule, often only because both genes are linked to the same chemical, so the cited papers may not show a direct effect.

OTOGL has its expression controlled by NOG [PMID 27188386].
OTOGL is affected by 17beta-estradiol [PMID 31614463]; 4,4'-sulfonyldiphenol [PMID 30616060]; Aflatoxin B2 alpha [PMID 30157460]; benzo[a]pyrene [PMID 30157460]; benzo[e]pyrene [PMID 30157460]; dorsomorphin [PMID 27188386]; doxorubicin [PMID 30031762]; methapyrilene [PMID 30157460]; sunitinib [PMID 31533062]; triadimefon [PMID 26705709]; valproic acid [PMID 24383497, 26272509, 27188386]; vorinostat [PMID 27188386].